Post-transcriptional regulation of stem cell identity under conditions of stress
Post-Transcriptional Regulation of Homeostatic, Stressed and Malignant Stem Cells. Bernadette A. Chua, et al. Cell Stem Cell. ;26(2):138-159. PMC7158223, F2

In response to proteotoxic insults, the cell mounts adaptive responses to maintain protein quality control. These stress response pathways also regulate stem cells. (A) The heat shock response induces ESC differentiation, protects ESCs from cellular stress, promotes myoblast differentiation, and supports erythropoiesis. (B) Activation of the UPRMT by nicotinamide riboside delays neural stem cell and melanocyte stem cell senescence, while dysregulation of the UPRMT also impairs hematopoietic and intestinal stem cell stemness and proliferation. (C) Post-transcriptional mechanisms of gene regulation including RNA methylation and protein synthesis can regulate the cellular response to oxidative stress. However, the precise nature of this relationship and its influence on stem cells is largely unknown. (D) The effects of UPRER activation on stem cells are tissue- and context-specific. Activation of the PERK branch regulates muscle satellite cell differentiation during homeostasis, but results in a loss of intestinal stem cell self-renewal during stress. Induction of ATF6 and IRE1 through pharmacological means supports mesodermal specification of ESCs and enhances the reprogramming efficiency of somatic stem cells. Activation of the PERK branch during homeostasis promotes the engraftment of HSCs, and during conditions of moderate stress promotes their survival. The IRE1 pathway provides a protective effect on HSCs experiencing stress. However, extreme stress induces HSC apoptosis.

Possible Homo sapiens genes, matched automatically to the figure's text: HSF1, ATF6, XBP1, ATF4, MT-TA, ELF2
Possible Mus musculus genes, matched automatically to the figure's text: Hsf1, Atf6, Xbp1, Atf4, mt-Ta, Elf2
